MNXR113570: 2'-deamino-2'-hydroxyparomamine:oxygen 6'-oxidoreductase

Reaction: H2O2 + 2'-deamino-2'-hydroxy-6'-dehydroparomamine = O2 + 2'-deamino-2'-hydroxyparomamine
Mass and charge balanced.
Compounds:
- H2O2 (MNXM732620; chebi:16240), H2O2, charge 0, SMILES [H]OO[H]
- 2'-deamino-2'-hydroxy-6'-dehydroparomamine (MNXM97123; chebi:67214), C12H24N2O8, charge 2, SMILES [NH3+][C@@H]1C[C@H]([NH3+])[C@@H](O[C@H]2O[C@H](C=O)[C@@H](O)[C@H](O)[C@H]2O)[C@H](O)[C@H]1O
- O2 (MNXM735438; chebi:15379), O2, charge 0, SMILES O=O
- 2'-deamino-2'-hydroxyparomamine (MNXM97097; chebi:65071), C12H26N2O8, charge 2, SMILES [NH3+][C@@H]1C[C@H]([NH3+])[C@@H](O[C@H]2O[C@H](CO)[C@@H](O)[C@H](O)[C@H]2O)[C@H](O)[C@H]1O
EC numbers: 1.1.3; 1.1.3.-

The same reaction in each source database:
- KEGG R10207 (2'-deamino-2'-hydroxyparomamine:oxygen 6'-oxidoreductase): 2'-Deamino-2'-hydroxyparomamine + Oxygen <=> 2'-Deamino-2'-hydroxy-6'-dehydroparomamine + Hydrogen peroxide
- MetaCyc RXN-13166: 2'-deamino-2'-hydroxyparomamine + dioxygen => 2'-deamino-2'-hydroxy-6'-dehydroparomamine + hydrogen peroxide
- ModelSEED rxn23435 (2'-deamino-2'-hydroxyparomamine 6'-oxidase; 2'-Deamino-2'-hydroxyparomamine:oxygen 6'-oxidoreductase; RXN-13166.c): O2 + 2'-deamino-2'-hydroxyparomamine = H2O2 + 2'-deamino-2'-hydroxy-6'-oxoparomamine
